Gene set: LISTER_RDD_UP
Species: Arabidopsis thaliana
Database: PlantGSEA
Description: Rdd upregulated (TableS12 PubmedID:18423832)
Collection: Literature

Genes (94):
- AT4G03115 (Mitochondrial substrate carrier family protein)
- AT5G61200 (myosin heavy chain-like protein)
- AT4G15670 (Thioredoxin superfamily protein)
- RL3 (RAD-like 3)
- SCPL7 (serine carboxypeptidase-like 7)
- AT2G21990 (MIZU-KUSSEI-like protein (Protein of unknown function, DUF617))
- MIR419 (ncRNA)
- AT1G19373 (ncRNA)
- AT4G01935 (insulin-induced protein)
- AT2G27775 (PPR containing protein)
- AT1G09812 (multidrug resistance protein)
- UMAMIT10 (nodulin MtN21 /EamA-like transporter family protein)
- AT3G14855 (tRNA-Cys)
- AT1G15790 (mediator of RNA polymerase II transcription subunit 15a-like protein)
- RGF6 (root meristem growth factor)
- AT2G32795 (ncRNA)
- AT3G14780 (callose synthase)
- UMAMIT28 (nodulin MtN21 /EamA-like transporter family protein)
- BGLU45 (beta-glucosidase 45)
- CHL-CPN10 (chloroplast chaperonin 10)
- AT5G43450 (2-oxoglutarate (2OG) and Fe(II)-dependent oxygenase superfamily protein)
- AER (alkenal reductase)
- AT1G33640 (uncharacterized protein)
- CMT3 (chromomethylase 3)
- GATA16 (GATA transcription factor 16)
- THO7 (Tho complex subunit 7/Mft1p)
- AT4G13180 (NAD(P)-binding Rossmann-fold superfamily protein)
- BAP1 (BON association protein 1)
- AT1G20015 (ncRNA)
- AT2G18600 (Ubiquitin-conjugating enzyme family protein)
- AT2G24395 (chaperone protein dnaJ-like protein)
- AT3G05110 (early endosome antigen-like protein, putative (DUF3444))
- PSY1 (plant peptide containing sulfated tyrosine 1)
- UGT87A2 (UDP-Glycosyltransferase superfamily protein)
- EXPA10 (expansin A10)
- AT1G77290 (Glutathione S-transferase family protein)
- AT4G01870 (tolB protein-like protein)
- AT5G42200 (RING/U-box superfamily protein)
- IGMT5 (O-methyltransferase family protein)
- CRR7 (chlororespiratory reduction 7)
- AT1G72900 (Toll-Interleukin-Resistance (TIR) domain-containing protein)
- AT4G31930 (Mitochondrial glycoprotein family protein)
- AT5G12960 (proline-tRNA ligase (DUF1680))
- HB18 (homeobox-leucine zipper protein 18)
- ZPR3 (binding protein)
- AT4G24275 (uncharacterized protein)
- AT4G08555 (uncharacterized protein)
- AT2G43138 (ncRNA)
- AT1G60730 (NAD(P)-linked oxidoreductase superfamily protein)
- AT5G66562 (ncRNA)
- RGF9 (root meristem growth factor)
- AT2G42110 (uncharacterized protein)
- OCT5 (organic cation/carnitine transporter5)
- AT3G25430 (Polynucleotidyl transferase, ribonuclease H-like superfamily protein)
- AT3G07470 (transmembrane protein, putative (Protein of unknown function, DUF538))
- AT1G71015 (plastid movement impaired protein)
- AT3G46430 (ATP synthase)
- MAF5 (K-box region/MADS-box transcription factor family protein)
- AT4G26255 (ncRNA)
- AGP14 (arabinogalactan protein 14)
- AT1G52860 (tRNA-Tyr)
- AT3G28200 (Peroxidase superfamily protein)
- scpl47 (serine carboxypeptidase-like 47)
- AT1G19376 (ncRNA)
- AT4G02055 (tRNA-His)
- AT2G30740 (Protein kinase superfamily protein)
- CEP1 (Cysteine proteinases superfamily protein)
- AT2G18196 (Heavy metal transport/detoxification superfamily protein)
- ZIP9 (ZIP metal ion transporter family)
- AT1G56345 (Pseudouridine synthase family protein)
- AT1G57590 (Pectinacetylesterase family protein)
- ZIP5 (zinc transporter 5 precursor)
- SUS3 (sucrose synthase 3)
- EHB1 (Calcium-dependent lipid-binding (CaLB domain) family protein)
- CYP81D11 (Cytochrome P450 superfamily protein)
- ArRABA1h (RAB GTPase homolog A1H)
- AT2G11270 (citrate synthase-like protein)
- AT3G47295 (uncharacterized protein)
- AT5G44005 (uncharacterized protein)
- AT3G22450 (Ribosomal L18p/L5e family protein)
- U60.1F (ncRNA)
- FER1 (ferretin 1)
- AT3G51220 (WEB family protein (DUF827))
- AT4G15700 (Thioredoxin superfamily protein)
- AT3G12965 (ncRNA)
- BT2 (BTB and TAZ domain protein 2)
- UGT76B1 (UDP-Glycosyltransferase superfamily protein)
- AT4G01895 (systemic acquired resistance (SAR) regulator protein NIMIN-1-like protein)
- AT1G16515 (uncharacterized protein)
- SOS3 (Calcium-binding EF-hand family protein)
- AT3G44716 (uncharacterized protein)
- AT3G58193 (ncRNA)
- RMA2 (RING membrane-anchor 2)
- AT2G35810 (ureidoglycolate hydrolase)
